Automatic matches of the figure's words to Homo sapiens gene names (unchecked): PRKCQ, PRKCA, PRKCB, PRKCI, PRKCH, PRKD3, PRKCD, PRKCG, PRKCZ, PRKCE

Caption: Multiple signaling pathways underlying hyperglycemic cellular damage. As diagrammed, diabetic cellular complications may arise from prolonged exposure to high glucose levels via the intracellular formation of advanced glycation end-products (AGEs), the cognate receptor for advanced glycation end-products (RAGE), and activation of the hexosamine biosynthetic pathway (HBP). Additional signaling mechanisms involved in the induction of hyperglycemia-induced diabetic complications include aberrant phosphorylation events selectively mediated by protein kinase C isoforms and increased flux through the aldose reductase or polyol pathway. A unifying mechanism of diabetic pathophysiology involves hyperglycemia-driven mitochondrial dysfunction and the production of high levels of ROS in the form of superoxide
Paper: Hyperglycemia-associated alterations in cellular signaling and dysregulated mitochondrial bioenergetics in human metabolic disorders. George B. Stefano, et al. Eur J Nutr. 2016;55(8):2339-2345. PMC5122622, F1
Pathway figure: Multiple signaling pathways underlying hyperglycemic cellular damage
